5'-methylthioadenosine
Danio rerio, Comparative Toxicogenomics Database, MeSH C008500

Effects on cell and tissue processes:
- [azo rubin S affects nucleoside metabolic process] which results in increased abundance of 5'-methylthioadenosine, in Embryo, Nonmammalian (PMID 35146542)
- [1-Methyl-4-phenyl-1,2,3,6-tetrahydropyridine affects purine nucleoside metabolic process] which results in increased abundance of 5'-methylthioadenosine, in Embryo, Nonmammalian (PMID 38925209)
- nicotinamide-beta-riboside inhibits the reaction [[1-Methyl-4-phenyl-1,2,3,6-tetrahydropyridine affects purine nucleoside metabolic process] which results in increased abundance of 5'-methylthioadenosine], in Embryo, Nonmammalian (PMID 38925209)
